Complex: Mitochondrial tRNA:m(1)R9 methyltransferase complex
Organism: Homo sapiens
Complex Portal accession: CPX-6161
Also called: MRPP1-MRPP2 complex
Assembly: Heterohexamer

Responsible for the methylation of the nitrogen-1 (N1) atom of purine bases at position 9 to form 1-methyladenosine (m1A9) or 1-methylguanosine (m1G9). N1-methylation promotes the folding of human (mt)tRNALys into the conventional tRNA L-shape.

Gene Ontology: tRNA (guanine(9)-N(1))-methyltransferase activity (GO:0160106); tRNA binding (GO:0000049); mitochondrial tRNA methylation (GO:0070901); S-adenosyl-L-methionine binding (GO:1904047); tRNA methyltransferase complex (GO:0043527); mitochondrion (GO:0005739)

Components:
1. TRMT10C (tRNA methyltransferase 10 homolog C, UniProt Q7L0Y3), 2 copies
2. HSD17B10 (3-hydroxyacyl-CoA dehydrogenase type-2, UniProt Q99714), 4 copies

EC: 2.1.1.218, 2.1.1.221
Rhea reactions: RHEA:43148, RHEA:43156
Reactome: R-HSA-6808648
Evidence: physical interaction evidence used in manual assertion (ECO:0000353); intact:EBI-21299564
References: PMID 23042678, PMID 29880640